Ankrah2021 - Genome scale metabolic model of Drosophila gut microbe Acetobacter pomorum (BioModels MODEL2002040003): Glycolysis/Gluconeogenesis
Organism: Acetobacter pomorum
4 reactions and 10 genes.

- D-Fructose 1,6-bisphosphate + H2O -> D-Fructose 6-phosphate + Phosphate in the cytoplasm. Fructose-bisphosphatase (EC 3.1.3.11), encoded by ApDm4_2152.
- Glyceraldehyde 3-phosphate <-> Dihydroxyacetone phosphate in the cytoplasm. Triose-phosphate isomerase (EC 5.3.1.1), encoded by ApDm4_0591.
- Glyceraldehyde 3-phosphate + Nicotinamide adenine dinucleotide + Phosphate <-> 3-Phospho-D-glyceroyl phosphate + H+ + Nicotinamide adenine dinucleotide - reduced in the cytoplasm. Glyceraldehyde-3-phosphate dehydrogenase (EC 1.2.1.12), encoded by ApDm4_1849.
- Coenzyme A + Nicotinamide adenine dinucleotide + Pyruvate -> Acetyl-CoA + CO2 + Nicotinamide adenine dinucleotide - reduced in the cytoplasm. Pyruvate dehydrogenase (EC 1.8.1.4, 1.2.4.1, 2.3.1.12), encoded by ApDm4_0598 and ApDm4_0599 and (ApDm4_0600 or ApDm4_2736) and (ApDm4_2549 or ApDm4_0601) and ApDm4_1820.